Glycogen biosynthesis in Yersinia pseudotuberculosis serotype O:3 (strain YPIII)

Class: Glycan biosynthesis

Member: Glycogen synthase, gene glgA (YPK_0150), UniProt B1JHY0, EC 2.4.1.21
  [(1->4)-alpha-D-glucosyl](n) + ADP-alpha-D-glucose = [(1->4)-alpha-D-glucosyl](n+1) + ADP + H(+) [RHEA:18189]
  Evidence for the pathway: by sequence model
Member: Glucose-1-phosphate adenylyltransferase, gene glgC (YPK_0149), UniProt B1JHX9, EC 2.7.7.27
  alpha-D-glucose 1-phosphate + ATP + H(+) = ADP-alpha-D-glucose + diphosphate [RHEA:12120]
  Function: Involved in the biosynthesis of ADP-glucose, a building block required for the elongation reactions to produce glycogen. Catalyzes the reaction between ATP and alpha-D-glucose 1-phosphate (G1P) to produce pyrophosphate and ADP-Glc.
  Evidence for the pathway: by sequence model
